# 2-dehydro-3-deoxy-L-fuconate (S)-lactaldehyde-lyase (pyruvate-forming)
KEGG reaction R13181

Equation:
2-Dehydro-3-deoxy-L-fuconate <=> Pyruvate + (S)-Lactaldehyde

Compounds:
Pyruvate (C00022, C3H4O3)
(S)-Lactaldehyde (C00424, C3H6O2)
2-Dehydro-3-deoxy-L-fuconate (C03827, C6H10O5)

Pathways:
Fructose and mannose metabolism (map00051)
Metabolic pathways (map01100)
Microbial metabolism in diverse environments (map01120)

Enzymes:
2-dehydro-3-deoxy-L-fuconate aldolase (EC 4.1.2.64)

Orthologs:
2-dehydro-3-deoxy-L-fuconate aldolase (fucH, K26911)

Cross-references:
RHEA: 76526
